PGR (progesterone receptor)
Signalling relations curated in SPIKE. Organism: Homo sapiens.

Upstream: PRMT6 activates (+) PGR [Harrison 2010, PMID 20047962]
Upstream: TDG activates (+) PGR by physical interaction [Kovtun 2007, PMID 17129768]
Upstream: ESR1 activates (+) PGR by transcription regulation [Zhu 2006, PMID 16912174]
Downstream: PGR activates (+) Foxos by physical interaction, acting on FOXO1 [van der Vos 2008, PMID 18391971]
Interacts with: UBE3A (IP) [PMID 16713569]; PRMT2 (Y2H) [PMID 17145710]; BATF3 [PMID 12650714]; CUEDC2 [PMID 17347654]; JDP2 [PMID 17347654]; SMARCD1 [PMID 12917342]; ALG1 [PMID 12039952]; COPS5 [PMID 19180539]; NCOR2 [PMID 17347654]